MNXR110760: HMR 0950

Reaction: (5Z,8Z,11Z,14Z)-eicosatetraenoate + H(+) + O2 + NADPH = (11S,12R)-epoxy-(5Z,8Z,14Z)-eicosatrienoate + NADP(+) + H2O
Mass and charge balanced.
Compounds:
- (5Z,8Z,11Z,14Z)-eicosatetraenoate (MNXM1107770; chebi:32395), C20H31O2, charge -1, SMILES CCCCC/C=C\C/C=C\C/C=C\C/C=C\CCCC(=O)[O-]
- H(+) (MNXM1; mnx:PROTON), H, charge 1, SMILES [H+]
- O2 (MNXM735438; chebi:15379), O2, charge 0, SMILES O=O
- NADPH (MNXM738702; chebi:57783), C21H26N7O17P3, charge -4, SMILES NC(=O)C1=CN([C@@H]2O[C@H](COP(=O)([O-])OP(=O)([O-])OC[C@H]3O[C@@H](N4C=NC5=C4N=CN=C5N)[C@H](OP(=O)([O-])[O-])[C@@H]3O)[C@@H](O)[C@H]2O)C=CC1
- (11S,12R)-epoxy-(5Z,8Z,14Z)-eicosatrienoate (MNXM163015; chebi:131969), C20H31O3, charge -1, SMILES CCCCC/C=C\C[C@H]1O[C@H]1C/C=C\C/C=C\CCCC(=O)[O-]
- NADP(+) (MNXM5; chebi:58349), C21H25N7O17P3, charge -3, SMILES NC(=O)C1=CC=C[N+]([C@@H]2O[C@H](COP(=O)([O-])OP(=O)([O-])OC[C@H]3O[C@@H](N4C=NC5=C4N=CN=C5N)[C@H](OP(=O)([O-])[O-])[C@@H]3O)[C@@H](O)[C@H]2O)=C1
- H2O (WATER; mnx:WATER), H2O, charge 0, SMILES [H]O[H]
EC numbers: 1.14.14.-; 1.14.14.1 (unspecific monooxygenase)

The same reaction in each source database:
- BiGG HMR_0950 (HMR 0950): H2O H2O + Nicotinamide adenine dinucleotide phosphate + 11,12-EET = H+ + Nicotinamide adenine dinucleotide phosphate - reduced + O2 O2 + Arachidonic acid
- KEGG R07050: Arachidonate + Oxygen + NADPH + H+ <=> 11,12-EET + NADP+ + H2O
- ModelSEED rxn04856 (R07050): NADPH + O2 + H+ + Arachidonate = H2O + NADP + 11,12-EET
- VMH HMR_0950: O2 + h + Nicotinamide adenine dinucleotide phosphate - reduced + arachidonate => Water + Nicotinamide adenine dinucleotide phosphate + 11,12-EET
